Caption: (De Gruyter The role of fructose in metabolism and cancer, Walter De Druyter GmbH Berlin Boston (2015). Copyright and all rights reserved, Material from this publication has been used with the permission of Walter De Gruyter Gmbh.) Glucose intracellular transport occurs by means of the insulin-dependent transporter Glut4, whereas fructose enters the cell through Glut 5. Insulin directly promote glucose metabolism through glycolysis or its storage as glycogen, by controlling the transcription of glucokinase (GK). Red arrows represent pathways used by glucose. Black arrows represent pathways used by glucose but preferentially by fructose. Metabolites and enzymes. Glut: glucose transporter; KHK: ketohexokinase; ATP: adenosine triphosphate; ADP: adenosine diphosphate; AMP: adenosine monophosphate; G6P: glucose-6-phosphate; F1P: fructose-1-phosphate; F6P: fructose-6-phosphate; F1,6P2: fructose1,6 biphosphate; GA: glyceraldehyde; DHAP: dihydroxyacetone phosphate; G3P: glyceraldehyde-3-phosphate; PEP: phosphoenolpyruvate; TG: triglyceride.
Paper: Unraveling the cytotoxicity and metabolic pathways of binary natural deep eutectic solvent systems. Yves Paul Mbous, et al. Sci Rep. 2017;7:41257. PMC5286504, F4
Pathway figure: Unraveling the cytotoxicity and metabolic pathways of binary natural deep eutectic solvent systems
